Organism: Prochlorococcus marinus (strain MIT 9215)

Sub-pathway: L-glutamate 5-semialdehyde from L-glutamate
Step 1 of 2: Glutamate 5-kinase, gene proB (P9215_08831), UniProt A8G4G7, EC 2.7.2.11
  L-glutamate + ATP = L-glutamyl 5-phosphate + ADP [RHEA:14877]
  Location: Cytoplasm
  Function: Catalyzes the transfer of a phosphate group to glutamate to form L-glutamate 5-phosphate.
  Evidence for the pathway: by sequence model
Step 2 of 2: Gamma-glutamyl phosphate reductase, gene proA (P9215_06721), UniProt A8G3V6, EC 1.2.1.41
  L-glutamate 5-semialdehyde + phosphate + NADP(+) = L-glutamyl 5-phosphate + NADPH + H(+) [RHEA:19541]
  Location: Cytoplasm
  Function: Catalyzes the NADPH-dependent reduction of L-glutamate 5-phosphate into L-glutamate 5-semialdehyde and phosphate. The product spontaneously undergoes cyclization to form 1-pyrroline-5-carboxylate.
  Evidence for the pathway: by sequence model

Pathway: L-proline biosynthesis (amino-acid biosynthesis) in Prochlorococcus marinus (strain MIT 9215).
